Titanium dioxide (USP)
KEGG drug D01931
Also called: Titanium oxide (JP19)

[Properties]
  Formula: TiO2
  Exact mass: 79.9378
  Mol weight: 79.87

[Efficacy]
  Protectant (topical)

[Classification]
  Drugs listed in the Japanese Pharmacopoeia > Chemicals

[Comment]
  Same as: C13409

[Cross-references]
  CAS: 13463-67-7
  PubChem: 7848993
  ChEBI: 32234
  J-GLOBAL: J95.266D
